Reaction: a 1-acyl-sn-glycero-3-phosphocholine + a fatty acid = a 1,2-diacyl-sn-glycero-3-phosphocholine + H2O
Not balanced or not checked.

The same reaction in each source database:
- Rhea: a 1,2-diacyl-sn-glycero-3-phosphocholine + H2O = a 1-acyl-sn-glycero-3-phosphocholine + a fatty acid + H(+)

Names: phospholipase A2
EC numbers: 3.1.1.4 (phospholipase A2)
Source identifiers: Rhea 15801
MetaNetX MNXR165760
